Type: chemical
Organism: Homo sapiens

Targets:
[this chemical] down-regulates the activity of UGT1A1 by chemical inhibition. PMID 21030469

Regulator: carvedilol
Identifier: CHEBI:3441